Organism: Homo sapiens
Source: DisGeNet, disease

Members (67):
- ACTA2, AFP, AHR, ALAD, ALOX5AP, ALPL, AMACR, ASAH2, ATP7B, BCL2L1, CCK, CCL2, CCR1, CCR2, CD3D, CD79B, CD86, COL3A1, CRISPLD2, CSF3, CYP1A2, CYP7B1, DDAH1, ENO3, GABRR2, GGT1, GNG8, GPT, GRK5, HK3, HMOX1, HPGDS, HSPA1A, IL11, IL1R2, IL1RAP, IL9R, ITGB6, JUP, LAT, LTB4R, MMP9, MTHFR, NFKB1, NOS2, NPC1, NQO1, NR1H4, NRP1, RAC1
- RNASE6, SC5D, SCO1, SERPINA1, SOCS1, SOCS3, SOD1, SRSF5, ST8SIA1, SULT1E1, TGM1, TIMP3, TM4SF4, TNF, TREM1, TXN, TYROBP

Category: Liver diseases